Organism: Pseudomonas aeruginosa UCBPP-PA14

Function
Responsible for the transport of dicarboxylates such as succinate, fumarate, and malate from the periplasm across the membrane.

Transport
Hydrogen Ion: Periplasmic Space => Cytosol; L-Glutamic acid: Periplasmic Space => Cytosol (Active); transporter in Inner Membrane
L-Aspartic acid: Periplasmic Space => Cytosol; 2 Hydrogen Ion: Periplasmic Space => Cytosol; transporter in Inner Membrane
L-Glutamic acid: Extracellular Space => Periplasmic Space; Hydrogen Ion: Extracellular Space => Periplasmic Space (Active); transporter in Outer Membrane

Enzyme or complex: glutamate / aspartate : H+ symporter GltP (C4-dicarboxylate transport protein 1, dctA1, UniProt Q02UV9)